Benzalkonium Compounds
Rattus norvegicus, Comparative Toxicogenomics Database, MeSH D001548

Benzalkonium Compounds results in increased activity of protein:
- Mmp2, Mmp9 (PMID 21058936)

Effects on cell and tissue processes:
- Benzalkonium Compounds results in increased cell death, in Thymus Gland, Thymocytes (PMID 28257953)
- Benzalkonium Compounds results in decreased cell population proliferation, in Thymus Gland, Thymocytes (PMID 28257953)
- Benzalkonium Compounds inhibits the reaction [arcaine results in increased histamine secretion mediated by immunoglobulin], in Mast Cells (PMID 10431764)
- Benzalkonium Compounds inhibits the reaction [Spermine results in increased histamine secretion mediated by immunoglobulin], in Mast Cells (PMID 10431764)
